Reaction: 4alpha-methylzymosterol (MNXM1104216) + 2 H2O (WATER) = CO2 (MNXM13) + zymosterol (MNXM738369)
Not balanced or not checked.
Compounds:
- 4alpha-methylzymosterol (MNXM1104216; chebi:1949), C28H46O, charge 0, SMILES CC(C)=CCC[C@@H](C)[C@H]1CC[C@H]2C3=C(CC[C@]12C)[C@@]1(C)CC[C@H](O)[C@@H](C)[C@@H]1CC3
- H2O (WATER; mnx:WATER), H2O, charge 0, SMILES [H]O[H]
- CO2 (MNXM13; chebi:16526), CO2, charge 0, SMILES O=C=O
- zymosterol (MNXM738369; chebi:18252), C27H44O, charge 0, SMILES CC(C)=CCC[C@@H](C)[C@H]1CC[C@H]2C3=C(CC[C@]12C)[C@@]1(C)CC[C@H](O)C[C@@H]1CC3

The same reaction in each source database:
- BiGG: 6 H+ + CO2 CO2 + Zymosterol C27H44O = 2 H2O H2O + 4Alpha-Methylzymosterol
- VMH: 2 Water + 4alpha-Methylzymosterol => 6 h + Carbon dioxide + zymosterol

Names: Biosynthesis of Steroids Enzyme Catalyzed

Source identifiers: BiGG r1146, VMH r1146
MetaNetX MNXR163354
